Phenethicillin potassium (JP19)
KEGG drug D01178
Also called: Pheneticillin potassium; Syncillin (TN); Synthepen (TN)

[Properties]
- Formula: C17H19N2O5S. K
- Exact mass: 402.0652
- Mol weight: 402.51

[Efficacy]
- Antibacterial, Cell wall biosynthesis inhibitor

[Targets]
- penicillin binding protein

[Pathways of the targets]
- Peptidoglycan biosynthesis (ko00550)

[Class]
- Antibacterial
- DG01710  beta-Lactam antibiotic
- DG01713  Penicillin skeleton group
- DG01480  Penicillin
- DG01778  beta-Lactamase sensitive penicillin

[Classification]
- Anatomical Therapeutic Chemical (ATC) classification > J ANTIINFECTIVES FOR SYSTEMIC USE > J01 ANTIBACTERIALS FOR SYSTEMIC USE > J01C BETA-LACTAM ANTIBACTERIALS, PENICILLINS > J01CE Beta-lactamase sensitive penicillins > J01CE05 Pheneticillin
- Drug groups > Antibacterial > DG01710  beta-Lactam antibiotic > DG01713  Penicillin skeleton group > DG01480  Penicillin > DG00538  Pheneticillin
- Drug groups > Antibacterial > DG01778  beta-Lactamase sensitive penicillin > DG00538  Pheneticillin
- Antimicrobials > Antibacterials > Cell wall biosynthesis inhibitor, beta-lactam > beta-Lactamase sensitive penicillin
- Drugs listed in the Japanese Pharmacopoeia > Chemicals

[Comment]
- ATC code: J01CE05
- Chemical structure group: DG00538

[Cross-references]
- CAS: 132-93-4
- PubChem: 7848241
- ChEBI: 31987
- LigandBox: D01178
- J-GLOBAL: J5.579D
